Reactions with no subsystem in Mus musculus
Subsystem of iMM1415, a genome-scale metabolic model of Mus musculus. It holds 8 reactions.

- Ferrocytochrome C → E m + Ferricytochrome c in the mitochondria. CytOxe, no gene assigned. MetaNetX MNXR138202.
- E m + O2 → Superoxide anion in the mitochondria. SOProd, no gene assigned. MetaNetX MNXR104475.
- 4 Ferrocytochrome C [mitochondria] + 8 H+ [mitochondria] + O2 [mitochondria] → 4 Ferricytochrome c [mitochondria] + 2 H2O [mitochondria] + 4 H+ [cytosol]. Cytochromecoxidase,mitochondrialComplexIV (EC 1.9.3.1), no gene assigned. MetaNetX MNXR138189.
- 4 Ferrocytochrome C [mitochondria] + 7.92 H+ [mitochondria] + O2 [mitochondria] → 4 Ferricytochrome c [mitochondria] + 1.96 H2O [mitochondria] + 4 H+ [cytosol] + 0.02 Superoxide anion [mitochondria]. Cytochrome c oxidase, mitochondrial Complex IV, no gene assigned. MetaNetX MNXR142717. Closed in the default model.
- 2 H+ [cytosol] + Phosphate [cytosol] ⇌ 2 H+ [mitochondria] + Phosphate [mitochondria]. Phosphate mitochondrial transport via proton symport, no gene assigned. MetaNetX MNXR102873.
- L-Gulono-1,4-lactone + O2 ⇌ L-Ascorbate + Hydrogen peroxide in the cytosol. R03184 PLUS R00647 (EC 1.1.3.8), no gene assigned. Rhea 32364, 32365; KEGG R10053; MetaNetX MNXR116004.
- L-Threonine [cytosol] ⇌ L-Threonine [mitochondria]. Transport reaction, no gene assigned. Rhea 35022, 35020; MetaNetX MNXR104852.
- Nicotinamide adenine dinucleotide + L-Threonine ⇌ L-2-Amino-3-oxobutanoate + H+ + Nicotinamide adenine dinucleotide - reduced in the mitochondria. L-threonine 3-dehydrogenase, mitochondrial (EC 1.1.1.103), no gene assigned. Rhea 13161, 13164; KEGG R01465; MetaNetX MNXR103402.